Ethanolamine
Homo sapiens, Comparative Toxicogenomics Database, MeSH D019856

Ethanolamine results in increased activity of protein:
- EGF, FGF1 (PMID 15802876)

Effects on cell and tissue processes:
- [[Pyruvaldehyde co-treated with Liraglutide] affects cellular metabolic process] which results in decreased abundance of Ethanolamine, in Neural Stem Cells, Cell Line, Tumor (PMID 35985417)
- Ethanolamine results in increased xenobiotic transport, in Liver, Cell Line, Tumor (PMID 28284560)
- [Ethanolamine results in increased xenobiotic transport] which results in increased uptake of and results in increased susceptibility to Niclosamide, in Liver, Cell Line, Tumor (PMID 28284560)
